(3E)-2-(2-carboxylatoethyl)-3-methyl-6-oxocyclohex-1-ene-1-carboxyl-CoA + H2O = 6-methyl-3,7-dioxodecanedioyl-CoA
Rhea reaction RHEA:66364

Left side:
- (3E)-2-(2-carboxylatoethyl)-3-methyl-6-oxocyclohex-1-ene-1-carboxyl-CoA [(3E)-2-(2-carboxylatoethyl)-3-methyl-6-oxocyclohex-1-ene-1-carboxyl-CoA(5−)]: CHEBI:167101; formula C32H43N7O20P3S, charge -5; SMILES C[C@@H]1CCC(=O)C(C(=O)SCCNC(=O)CCNC(=O)[C@H](O)C(C)(C)COP(=O)([O-])OP(=O)([O-])OC[C@H]2O[C@@H](n3cnc4c(N)ncnc43)[C@H](O)[C@@H]2OP(=O)([O-])[O-])=C1CCC(=O)[O-]
- H2O [water]: CHEBI:15377; formula H2O, charge 0; SMILES O
Right side:
- 6-methyl-3,7-dioxodecanedioyl-CoA [6-methyl-3,7-dioxodecanedioyl-CoA(5−)]: CHEBI:167102; formula C32H45N7O21P3S, charge -5; SMILES CC(CCC(=O)CC(=O)SCCNC(=O)CCNC(=O)[C@H](O)C(C)(C)COP(=O)([O-])OP(=O)([O-])OC[C@H]1O[C@@H](n2cnc3c(N)ncnc32)[C@H](O)[C@@H]1OP(=O)([O-])[O-])C(=O)CCC(=O)[O-]
Reaction SMILES (left to right): C[C@@H]1CCC(=O)C(C(=O)SCCNC(=O)CCNC(=O)[C@H](O)C(C)(C)COP(=O)([O-])OP(=O)([O-])OC[C@H]2O[C@@H](N3C=NC4=C3N=CN=C4N)[C@H](O)[C@@H]2OP(=O)([O-])[O-])=C1CCC(=O)[O-].[H]O[H]>>CC(CCC(=O)CC(=O)SCCNC(=O)CCNC(=O)[C@H](O)C(C)(C)COP(=O)([O-])OP(=O)([O-])OC[C@H]1O[C@@H](N2C=NC3=C2N=CN=C3N)[C@H](O)[C@@H]1OP(=O)([O-])[O-])C(=O)CCC(=O)[O-]
Status: approved, chemically balanced.
Cross-references: MetaCyc RXN-19799

Enzymes curated in Swiss-Prot (7 proteins, 4 organisms):
- Mycobacterium tuberculosis (strain ATCC 25618 / H37Rv): ipdB, Cholesterol ring-cleaving hydrolase IpdB subunit (P9WPV9; physiological direction left-to-right; experimental; PMID:29581275); ipdA, Cholesterol ring-cleaving hydrolase IpdA subunit (P9WPW1; physiological direction left-to-right; experimental; PMID:29581275)
- Rhodococcus jostii (strain RHA1): ipdA, Cholesterol ring-cleaving hydrolase IpdA subunit (Q0S7P9; physiological direction left-to-right; experimental; PMID:29581275); ipdB, Cholesterol ring-cleaving hydrolase IpdB subunit (Q0S7Q0; physiological direction left-to-right; experimental; PMID:29581275)
- Mycobacterium bovis (strain ATCC BAA-935 / AF2122/97): ipdB, Cholesterol ring-cleaving hydrolase IpdB subunit (P63653; physiological direction left-to-right; by similarity)
- Mycobacterium tuberculosis (strain CDC 1551 / Oshkosh): ipdB, Cholesterol ring-cleaving hydrolase IpdB subunit (P9WPV8; physiological direction left-to-right; by similarity); ipdA, Cholesterol ring-cleaving hydrolase IpdA subunit (P9WPW0; physiological direction left-to-right; by similarity)

Literature: PMID:28377529, PMID:29581275
